EC 1.14.14.196: polyporic acid monooxygenase

Class: Oxidoreductases (EC 1.-.-.-) > Acting on paired donors, with incorporation or reduction of molecular oxygen. The oxygen incorporated need not be derived from O2 (EC 1.14.-.-) > With reduced flavin or flavoprotein as one donor, and incorporation of one atom of oxygen (EC 1.14.14.-)
Reaction catalysed:
- polyporic acid + reduced [NADPH--hemoprotein reductase] + O2 = ascocorynin + oxidized [NADPH--hemoprotein reductase] + H2O + H(+)
Rhea reactions: polyporic acid + reduced [NADPH--hemoprotein reductase] + O2 = ascocorynin + oxidized [NADPH--hemoprotein reductase] + H2O + H(+) (RHEA:72887)
Comments:
- A cytochrome P450 (heme-thiolate) enzyme.
- The enzyme has been characterized from the ascomycete fungus Ascocoryne sarcoides (purple jellydisc fungus).
- The product, ascocorynin, gives the fruiting body of this fungus a pink to purple color, which led to its common name.
Cofactors recorded on its proteins: heme (1)
Pathways recorded on its proteins:
- Secondary metabolite biosynthesis (1)

Swiss-Prot proteins (1 in 1 organisms):
- Ascocoryne sarcoides (Purple jellydisc fungus) (Bulgaria sarcoides): P9WES3
